Organism: Mus musculus
Source: PhosphoSitePlus regulatory sites

Modified sites with a known effect (1):
- T15 phosphorylation: KNMQRRHtTLREKGR | function: activity, inhibited | note: calcium influx inhibited | PMID 21402151

Protein: Trpc7 (transient receptor potential cation channel, subfamily C, member 7)
Protein type: Channel, calcium; Membrane protein, integral; Membrane protein, multi-pass
UniProt: Q9WVC5
